Pathway: L-kynurenine degradation
Organism: Parastagonospora nodorum (strain SN15 / ATCC MYA-4574 / FGSC 10173) (Glume blotch fungus) (Phaeosphaeria nodorum)

Class: Amino-acid degradation

Sub-pathway: L-alanine and anthranilate from L-kynurenine
Step 1 of 1: Kynureninase 1, gene BNA5-1, UniProt Q0UIN2, EC 3.7.1.3
  L-kynurenine + H2O = anthranilate + L-alanine + H(+) [RHEA:16813]
  3-hydroxy-L-kynurenine + H2O = 3-hydroxyanthranilate + L-alanine + H(+) [RHEA:25143]
  Cofactors: pyridoxal 5'-phosphate
  Location: Cytoplasm
  Function: Catalyzes the cleavage of L-kynurenine (L-Kyn) and L-3-hydroxykynurenine (L-3OHKyn) into anthranilic acid (AA) and 3-hydroxyanthranilic acid (3-OHAA), respectively.
  Evidence for the pathway: by sequence model
Step 1 of 1: Kynureninase 2, gene BNA5-2, UniProt Q0UZK0, EC 3.7.1.3
  L-kynurenine + H2O = anthranilate + L-alanine + H(+) [RHEA:16813]
  3-hydroxy-L-kynurenine + H2O = 3-hydroxyanthranilate + L-alanine + H(+) [RHEA:25143]
  Cofactors: pyridoxal 5'-phosphate
  Location: Cytoplasm
  Function: Catalyzes the cleavage of L-kynurenine (L-Kyn) and L-3-hydroxykynurenine (L-3OHKyn) into anthranilic acid (AA) and 3-hydroxyanthranilic acid (3-OHAA), respectively.
  Evidence for the pathway: by sequence model
